iCstrKCNa01FB23 (BioModels MODEL2304270005): genome-scale metabolic model of Corynebacterium striatum
Publication: PMID 37936955
Description: This model was further processed with the JSBML-based ModelPolisher application.

The model has 1544 reactions, 1055 metabolites and 718 genes. Metabolites by compartment: cytosol 708, periplasm 183, extracellular space 164.

Subsystems (reactions, genes):
- Reactions with no subsystem: 890, 406
- Metabolic pathways: 461, 356
- Biosynthesis of secondary metabolites: 186, 194
- Exchange and demand reactions: 168, 0
- Microbial metabolism in diverse environments: 108, 114
- Biosynthesis of amino acids: 85, 91
- Biosynthesis of cofactors: 83, 81
- Nucleotide metabolism: 64, 41
- Carbon metabolism: 55, 73
- Purine metabolism: 51, 49
- Fatty acid metabolism: 43, 15
- Pyrimidine metabolism: 40, 29
- Fatty acid degradation: 37, 12
- Fatty acid elongation: 27, 6
- 2-Oxocarboxylic acid metabolism: 27, 24
- Biosynthesis of nucleotide sugars: 24, 17
- Amino sugar and nucleotide sugar metabolism: 23, 15
- Glycine, serine and threonine metabolism: 23, 24
- Pyruvate metabolism: 20, 26
- Cysteine and methionine metabolism: 20, 19
- Glyoxylate and dicarboxylate metabolism: 19, 19
- Carbon fixation pathways in prokaryotes: 19, 26
- Methane metabolism: 18, 27
- Phenylalanine, tyrosine and tryptophan biosynthesis: 17, 18
- One carbon pool by folate: 16, 13
- Alanine, aspartate and glutamate metabolism: 15, 21
- Propanoate metabolism: 15, 15
- Butanoate metabolism: 14, 21
- O-Antigen nucleotide sugar biosynthesis: 14, 12
- Arginine and proline metabolism: 13, 6
- Terpenoid backbone biosynthesis: 13, 14
- Pantothenate and CoA biosynthesis: 13, 14
- Folate biosynthesis: 13, 15
- Degradation of aromatic compounds: 12, 6
- Arginine biosynthesis: 12, 12
- Valine, leucine and isoleucine biosynthesis: 12, 9
- Carbon fixation in photosynthetic organisms: 12, 16
- Porphyrin metabolism: 12, 10
- Starch and sucrose metabolism: 12, 12
- Glycolysis / Gluconeogenesis: 11, 15
- Lysine biosynthesis: 11, 13
- Histidine metabolism: 11, 12
- Phenylalanine metabolism: 10, 8
- Riboflavin metabolism: 10, 8
- Fatty acid biosynthesis: 9, 6
- Valine, leucine and isoleucine degradation: 9, 9
- Lysine degradation: 9, 10
- Vitamin B6 metabolism: 9, 6
- Benzoate degradation: 8, 8
- Peptidoglycan biosynthesis: 8, 10
- Citrate cycle (TCA cycle): 8, 11
- Pentose and glucuronate interconversions: 8, 5
- Tyrosine metabolism: 7, 7
- Tryptophan metabolism: 7, 10
- Streptomycin biosynthesis: 7, 7
- Galactose metabolism: 7, 6
- Nicotinate and nicotinamide metabolism: 7, 10
- Sulfur metabolism: 6, 8
- D-Amino acid metabolism: 6, 7
- Glycerolipid metabolism: 6, 7
- Pentose phosphate pathway: 6, 6
- Thiamine metabolism: 6, 6
- Fructose and mannose metabolism: 6, 4
- Carbapenem biosynthesis: 5, 4
- Polyketide sugar unit biosynthesis: 5, 4
- Glutathione metabolism: 4, 5
- Ubiquinone and other terpenoid-quinone biosynthesis: 4, 4
- Biosynthesis of siderophore group nonribosomal peptides: 3, 2
- Biosynthesis of unsaturated fatty acids: 3, 2
- rn00471: 3, 3
- Xylene degradation: 3, 1
- Glucosinolate biosynthesis: 3, 1
- rn00072: 2, 3
- Taurine and hypotaurine metabolism: 2, 3
- C5-Branched dibasic acid metabolism: 2, 4
- rn00473: 2, 3
- Monobactam biosynthesis: 2, 4
- Aminobenzoate degradation: 2, 3
- Acarbose and validamycin biosynthesis: 2, 3
- Glycerophospholipid metabolism: 2, 3
- Dioxin degradation: 2, 1
- Biosynthesis of various plant secondary metabolites: 2, 3
- Inositol phosphate metabolism: 2, 3
- Aflatoxin biosynthesis: 1, 2
- Chloroalkane and chloroalkene degradation: 1, 2
- Styrene degradation: 1, 1
- Phenazine biosynthesis: 1, 3
- Prodigiosin biosynthesis: 1, 1
- Phenylpropanoid biosynthesis: 1, 0
- Biosynthesis of type II polyketide products: 1, 3
- Cyanoamino acid metabolism: 1, 1
- Aminoacyl-tRNA biosynthesis: 1, 1
- Caprolactam degradation: 1, 0
- Neomycin, kanamycin and gentamicin biosynthesis: 1, 1
- beta-Alanine metabolism: 1, 2
- Tropane, piperidine and pyridine alkaloid biosynthesis: 1, 1
- rn00997: 1, 2
- Biosynthesis of various antibiotics: 1, 2
- Biosynthesis of vancomycin group antibiotics: 1, 2
- Benzoxazinoid biosynthesis: 1, 2
- Ascorbate and aldarate metabolism: 1, 1

Biomass reaction Growth: 0.000215957 10-Formyltetrahydrofolate + 0.497466 L-Alanine + 0.000215957 S-Adenosyl-L-methionine + 0.286451 L-Arginine + 0.233442 L-Asparagine + 0.233442 L-Aspartate + 52.4155 ATP + 0.00504062 Calcium + 0.00504062 Chloride + 0.000557809 Coenzyme A + 9.68419e-05 Co2+ + 0.129292 CTP + 0.000686609 Cu2+ + 0.0886878 L-Cysteine + 0.0253397 DATP + 0.0261638 DCTP + 0.0261638 DGTP + 0.0253397 DTTP + 0.000215957 Flavin adenine dinucleotide oxidized + 0.00650293 Fe2+ + 0.00756142 Fe3+ + 0.254849 L-Glutamine + 0.254849 L-Glutamate + 0.59329 Glycine + 0.208303 GTP + 47.0666 H2O + 0.0917461 L-Histidine + 0.281354 L-Isoleucine + 0.189029 Potassium + 0.436303 L-Leucine + 0.332324 L-Lysine + 0.148832 L-Methionine + 0.00840103 Magnesium + 0.000215957 5,10-Methylenetetrahydrofolate + 0.000669178 Mn2+ + 9.68419e-05 Menaquinol 8 + 0.00177318 Nicotinamide adenine dinucleotide + 0.000432883 Nicotinamide adenine dinucleotide phosphate + 0.179414 L-Phenylalanine + 0.214074 L-Proline + 0.000215957 Pyridoxal 5'-phosphate + 0.000215957 Riboflavin + 0.208977 L-Serine + 0.004201 Sulfate + 0.000215957 5,6,7,8-Tetrahydrofolate + 0.000215957 Thiamine diphosphate + 0.245675 L-Threonine + 0.0550478 L-Tryptophan + 0.133541 L-Tyrosine + 0.0968419 Undecaprenyl-diphospho-N-acetylmuramoyl-(N-acetylglucosamine)-L-ala-D-glu-meso-2,6-diaminopimeloyl-D-ala-D-ala + 0.139553 UTP + 0.409798 L-Valine + 0.000330231 Zinc => 52.2462 ADP + 52.2462 H+ + 52.242 Phosphate + 0.749462 Diphosphate